Organism: Methanocaldococcus jannaschii (strain ATCC 43067 / DSM 2661 / JAL-1 / JCM 10045 / NBRC 100440) (Methanococcus jannaschii)

Sub-pathway: GMP from XMP (L-Gln route)
Step 1 of 1: GMP synthase [glutamine-hydrolyzing] subunit A, gene guaAA (MJ1575), UniProt Q58970, EC 6.3.5.2
  XMP + L-glutamine + ATP + H2O = GMP + L-glutamate + AMP + diphosphate + 2 H(+) [RHEA:11680]
  Evidence for the pathway: by sequence model
Step 1 of 1: GMP synthase [glutamine-hydrolyzing] subunit B, gene guaAB (MJ1131), UniProt Q58531, EC 6.3.5.2
  XMP + L-glutamine + ATP + H2O = GMP + L-glutamate + AMP + diphosphate + 2 H(+) [RHEA:11680]

Pathway: GMP biosynthesis (purine metabolism) in Methanocaldococcus jannaschii (strain ATCC 43067 / DSM 2661 / JAL-1 / JCM 10045 / NBRC 100440) (Methanococcus jannaschii).
